EC 3.1.1.4: phospholipase A2 (BRENDA) (part 13 of 22)
Reaction: phosphatidylcholine + H2O = 1-acylglycerophosphocholine + a carboxylate

Protein in Naja naja: cobra [Ghomashchi 1991, Hoffman 1983, Deems 1981, Fremont 1993]; P15445 (cobra) [Segelke 1998]; studied in [Sundell 2003, Caramelo 2004, Satish 2004, Shashidharamurthy 2006, Burke 2009a, Kamble 2009, Chethankumar 2008, Burke 2009c]; isoforms NN-XI-PLA2, NN-XIa-PLA2 [Machiah 2006]; P15445 [Dalm 2010]
Natural substrates and products in Naja naja: phospholipids + H2O -> ? [Ghomashchi 1991, Hoffman 1983, Deems 1981]; phosphatidylcholine + H2O -> lysophosphatidylcholine + a fatty acid [Deems 1981]; stimulates CD11b translocation from the polymorph nuclear granule store to the plasma membrane and enhances neutrophil motility on collagen-coated surfaces, first causes a non-enzymatic stimulation of PMN leading to the activation of cytosolic PMN PLA2 production and of arachidonate metabolites involved in stimulation of PMN degranulation and motility [Sundell 2003]; enzyme is a class B1 platelet aggregation inhibitor and inhibits platelet aggregation induced by ADP, collagen and epinephrine [Satish 2004]; enzymes show post-synaptic neurotoxicity, they are toxic to mice with LD50 of 1.9-2.1 mg/kg body weight [Machiah 2006]; enzyme is toxic to mice with a LD50 value of 0.098 mg/kg body weight, producing acute neurotoxic symptoms. It is weakly coagulant and devoid of cytotoxicity, myotoxicity, hemorrhage, edema inducing, and direct lytic activities [Shashidharamurthy 2006]; the phospholipase A2 superfamily consists of many different groups of enzymes that catalyze the hydrolysis of the sn-2 ester bond in a variety of different phospholipids, products of the hydrolysis of the sn-2 ester bond of phospholipid are a free fatty acid and lysophospholipid [Burke 2009a]
Substrates and products in Naja naja: 1,2-dimyristol-sn-glycero-phosphomethanol lithium salt + H2O -> myristic acid + 1-myristoyl-sn-glycerophosphomethanol [Ghomashchi 1991]; 1,2-diacyl-sn-glycero-3-phosphorylcholine + H2O -> 1-acyl-sn-glycero-3-phosphorylcholine + fatty acid [Deems 1981]; phosphatidylethanolamine + H2O -> 1-acylglycerophosphorylethanolamine + fatty acid [Deems 1981]; phosphatidylserine + H2O -> 1-acylglycerophosphoserine + fatty acid [Deems 1981]; 1-palmitoyl-2-(12-(3-(4-hydroxyphenyl)propionyl)amino dodecanoyl)phosphatidylcholine + H2O -> 1-palmitoyl-sn-glycerophosphorylcholine + 12-(3-(4-hydroxyphenyl)propionyl)amino dodecanoate [Caramelo 2004]; phosphatidylcholine + H2O -> 1-acylglycerophosphocholine + fatty acid [Satish 2004, Machiah 2006]; determination of the cytolytic activity od sPLA2 using oleate-labelled, autoclaved Escherichia coli cells as substrate, overview [Kamble 2009]; group IA enzyme appears to bind lipid substrate in the active site through the hydrophobic residues lining the active site channel, and binds neutral membrane substrate through interactions with a group of hydrophobic residues on the lipid binding surface of the molecule [Burke 2009c]
Metals and ions in Naja naja: Ca2+ [Ghomashchi 1991, Deems 1981, Segelke 1998]; Ca2+ (required by sPLA2) [Burke 2009a]; Ca2+ (activates) [Kamble 2009]; Ca2+ (Ca2+ is coordinated by the Asp48 carboxylate, two water molecules, and three polypeptide carbonyl oxygen atoms of the Ca2+-binding loop) [Dalm 2010]
Activators (+) in Naja naja: phosphatidylcholine (activates hydrolysis of phosphatidylethanolamine) [Deems 1981]; sphingomyelin (activates hydrolysis of phosphatidylethanolamine) [Deems 1981]
Inhibitors (-) in Naja naja: 1-hexadecyl-3-trifluoroethylglycero-sn-2-phosphomethanol (MJ33, competitive inhibitor) [Ghomashchi 1991]; manoalogue (synthetic analogue of the sea sponge-derived manoalide, time dependent irreversible loss of activity: modification of lysine residues) [Ghomashchi 1991]; omega-bromo-4-nitroacetophenone [Ghomashchi 1991]; Ba2+ [Deems 1981]; p-bromophenacyl bromide [Deems 1981]; Sr2+ (competitive inhibition) [Deems 1981]; aristolochic acid (partial inhibition) [Sundell 2003]; methyl arachidonyl fluorophosphonate (almost complete inhibition) [Sundell 2003]; aristolochic acid (partial inhibition of catalytic activity) [Satish 2004]; p-bromophenacyl bromide (complete loss of both catalytic activity and platelet aggregation inhibitory activity) [Satish 2004]; p-bromophenacyl bromide (loss of both catalytic activity and neurotoxicity) [Machiah 2006]; Withania somnifera glycoprotein WSG (in molar ratio of 1:2, enzyme:WSG, complete inhibition of activity, but not neutralization of toxicity) [Machiah 2006]; Acetic anhydride (loss of both enzymatic and toxic properties) [Shashidharamurthy 2006]; p-bromophenacyl bromide (loss of both enzymatic and toxic properties) [Shashidharamurthy 2006]; 3-[4'-(hydroxyimino-p-tolyl-methyl)-phenyl]-4-phenyl-sydnone (in vivo edema inducing activity, overview) [Kamble 2009]; 3-[4'-(hydroxyimino-p-tolyl-methyl)-phenyl]-sydnone (in vivo edema inducing activity, overview) [Kamble 2009]; 3-[4'-(hydroxyimino-phenyl-methyl)-phenyl]-4-phenyl-sydnone (in vivo edema inducing activity, overview) [Kamble 2009]; 3-[4'-(hydroxyimino-phenyl-methyl)-phenyl]-sydnone (in vivo edema inducing activity, overview) [Kamble 2009]; 3-[4-[hydroxyimino-(4'-n-butyl-phenyl)-methyl]-phenyl]-4-phenyl-sydnone (in vivo edema inducing activity, overview) [Kamble 2009]; 3-[4-[hydroxyimino-(4'-n-butyl-phenyl)-methyl]-phenyl]-sydnone (in vivo edema inducing activity, overview) [Kamble 2009]; 3-[4-[hydroxyimino-(4'-n-propyl-phenyl)-methyl]-phenyl]-4-phenylsydnone (in vivo edema inducing activity, overview) [Kamble 2009]; 3-[4-[hydroxyimino-(4'-n-propyl-phenyl)-methyl]-phenyl]-sydnone (in vivo edema inducing activity, overview) [Kamble 2009]; luffariellin B [Kamble 2009]; turmerin (inhibits the enzymatic activity and neutralises the pharmacological properties, such as cytotoxicity, oedema and myotoxicity of multitoxic phospholipase A2 of cobra venom in a dose-dependent manner, at a 1:2.5 molar ratio of PLA2:turmerin) [Chethankumar 2008]; minocycline (interferes with the conformation of the active-site Ca2+-binding loop, preventing Ca2+ binding, and shields the active site from substrate entrance, resulting in inhibition of the enzyme. Dissociation constant for PLA2 is Kd = 0.00018 M) [Dalm 2010]
KM in Naja naja: 2-5 mM for phosphatidylcholine (Triton X-100/phospholipid: 2/1) [Deems 1981]; 0.19 mM for 1-palmitoyl-2-(12-(3-(4-hydroxyphenyl)propionyl)amino dodecanoyl)phosphatidylcholine (pH 8.5, 30°C) [Caramelo 2004]
Specific activity in Naja naja: 1100 µmol/min/mg (phospholipid/Triton X-100: 1/4) [Hoffman 1983]; 1670 µmol/min/mg (phospholipid/Triton X-100: 1/3) [Hoffman 1983]; 2100 µmol/min/mg (phospholipid/Triton X-100: 1/2) [Hoffman 1983]; 1129 µmol/min/mg (substrate: 1,2-diacyl-phosphatidylcholine) [Deems 1981]; 2000 µmol/min/mg (Triton X-100/phospholipid: 2/1) [Deems 1981]; sensitive activity assay using radioiodinatable long-chain phosphatidylcholine, detection limit is 0.25 ng enzyme or 0.05 ng substrate [Caramelo 2004]; 34 µmol/min/mg (pH 7.5) [Satish 2004]; 123 µmol/min/mg (isoform NN-XI-PLA2, 37°C) [Machiah 2006]; 138 µmol/min/mg (isoform NN-XIa-PLA2, 37°C) [Machiah 2006]
Function in Naja naja: physiological function (PLA2 induces cytotoxic effect on human peripheral lymphocytes. Increased creatine kinase levels (myonecrosis) in the group of mice treated with PLA2) [Chethankumar 2008]
Localisation in Naja naja: extracellular (group IA sPLA2) [Burke 2009a]; extracellular (secretory PLA2) [Kamble 2009]
Source tissue in Naja naja: venom [Ghomashchi 1991, Segelke 1998, Fremont 1993, Sundell 2003, Satish 2004, Machiah 2006, Shashidharamurthy 2006, Burke 2009a, Kamble 2009, Chethankumar 2008, Dalm 2010]; venom (group IA PLA2) [Burke 2009c]
Subunits in Naja naja: monomer [Ghomashchi 1991]; dimer (2 * 13000, identical subunits, gel filtration, SDS-PAGE, analytical ultracentifugation, dimerization occurs at enzyme concentrations between 0.1 and 2 mg PLA2 per ml) [Deems 1981]; monomer (monomeric when enzyme concentration is below 0.05 mg PLA2 per ml, 13000, gel filtration, SDS-PAGE, analytical ultracentifugation) [Deems 1981]; polymer (13000, identical subunits, gel filtration, SDS-PAGE, analytical ultracentifugation, polimerization at enzyme concentrations above 5mg PLA2 per ml) [Deems 1981]; trimer (observed in crystal, no data concerning MW) [Segelke 1998, Fremont 1993]; x * 13262, MALDI-MS [Satish 2004]; x * 10000, SDS-PAGE [Shashidharamurthy 2006]; trimer (crystallography) [Dalm 2010]
Molecular weight in Naja naja: 13000 Da (gel filtration, SDS-PAGE, analytical ultracentrifugation) [Deems 1981]; 13262 Da (x * 13262, MALDI-MS) [Satish 2004]; 10000 Da (x * 10000, SDS-PAGE) [Shashidharamurthy 2006]
pH optimum in Naja naja: 7.5 (indirect hemolytic assay at) [Kamble 2009]; 8 (enzymatic assay at) [Kamble 2009]
pH range in Naja naja: 7-9 (substrate: 1,2-diacyl-phosphatidylcholine) [Deems 1981]
Temperature optimum in Naja naja: 37 °C (assay at) [Kamble 2009]
Thermal stability in Naja naja: 100 °C (for 10 min at pH 3-4, only 5% loss in activity) [Deems 1981]
Stability in Naja naja: guanidine-HCL, PLA2 retains 60% of activity when assay contains 6 M of guanidine-HCl [Deems 1981]
Storage in Naja naja: -20°C [Ghomashchi 1991]; 4°C, pH 7.5, 0.05 M sodium phosphate buffer, no loss of activity over a period of several months [Hoffman 1983]; frozen, PLA2 concentration below 2 mg/ml, no loss of activity or precipitation for up to 12 months [Deems 1981]
Organic solvents in Naja naja: Acetone (PLA2 regains almost full activity when added to assay mixture) [Deems 1981]; benzene (PLA2 regains almost full activity when added to assay mixture) [Deems 1981]; chloroform (PLA2 regains almost full activity when added to assay mixture) [Deems 1981]; ether (PLA2 regains almost full activity when added to assay mixture) [Deems 1981]
Crystal structure in Naja naja: two crystal forms, cubic crystal: 1.8 A resolution and R-factor of 17%, orthorhombic form: 2.65 A resolution and R-factor of 21% [Segelke 1998]; x-ray crystal structure, 6.0-2.3 A resolution, R-factor of 0.174, 148 water molecules included [Fremont 1993]; PLA2 in complex with inhibitor minocycline, by hanging drop vapor diffusion method, at 1.65 A resolution. Belongs to space group P213 with unit cell parameters a = 68.712 A, b = 68.712 A, c = 68.712 A. Minocycline binds to the hydrophobic cleft at the entrance of the active site of PLA2. As a consequence, the access of substrate molecules to the active site is blocked, and the conformation of the Ca2+-binding loop is stabilized in the Ca2+-free conformation of the apo-enzyme, thus resulting in inhibition of enzymatic activity. Interaction between PLA2 and minocycline is mainly hydrophobic [Dalm 2010]
Cloning in Naja naja: PLA2 injected (subcutaneous) into the right hind paw of mice [Chethankumar 2008]
Purification in Naja naja: column chromatography, 15fold [Deems 1981]; by gel filtration [Chethankumar 2008]; by centrifugation and on anion-exchange column [Dalm 2010]
Application in Naja naja: drug development (applicability of minocycline as a lead compound for the design of specific inhibitors of PLA2, which play a crucial role in inflammatory processes) [Dalm 2010]
Names used in Naja naja: NND-IV-PLA2 [Satish 2004]; NN-XI-PLA2 [Machiah 2006]; NN-XIa-PLA2 [Machiah 2006]; NN-X-PLA2 [Shashidharamurthy 2006]; Ca2+-independent iPLA2 [Burke 2009a]; cytosolic cPLA2 [Burke 2009a]; GIA cobra venom PLA2 [Burke 2009a]; PLA2 [Burke 2009a, Chethankumar 2008, Dalm 2010]; secreted sPLA2 [Burke 2009a]; secretory phospholipase A2 [Kamble 2009, Dalm 2010]; sPLA2 [Kamble 2009]; phospholipase A2 [Chethankumar 2008, Burke 2009c]; group IA PLA2 [Burke 2009c]

Protein in synthetic construct: studied in [Kirincich 2009, Burke 2009b, Hu 2009]
Substrates and products in synthetic construct: activity assayed using mixed micelles in a modified Dole assay [Burke 2009b]; phosphatidylcholine + H2O -> 1-acylglycerophosphocholine + a carboxylate [Hu 2009]
Metals and ions in synthetic construct: Ca2+ (dependent on) [Hu 2009]
Inhibitors (-) in synthetic construct: (2-(4-((3-(diphenylmethyl)-2,4-dioxo-3,4-dihydroquinazolin-1(2H)-yl)methyl)phenyl)-1,3-oxazol-4-yl)acetic acid [Kirincich 2009]; (4-((3-(diphenylmethyl)-2,4-dioxo-3,4-dihydroquinazolin-1(2H)-yl)methyl)phenoxy)acetic acid [Kirincich 2009]; (4-((3-(diphenylmethyl)-2,4-dioxo-3,4-dihydroquinazolin-1(2H)-yl)methyl)phenyl)acetic acid [Kirincich 2009]; (4-((6-bromo-1-(diphenylmethyl)-2,4-dioxo-1,4-dihydroquinazolin-3(2H)-yl)methyl)phenyl)acetic acid [Kirincich 2009]; 2-((6-bromo-1-(diphenylmethyl)-2,4-dioxo-1,4-dihydroquinazolin-3(2H)-yl)methyl)cyclopropanecarboxylic acid [Kirincich 2009]; 3-(((2E)-4-(7-chloro-3-(diphenylmethyl)-2,4-dioxo-3,4-dihydroquinazolin-1(2H)-yl)but-2-en-1-yl)oxy)benzoic acid [Kirincich 2009]; 4-(((2E)-4-(1-(diphenylmethyl)-2,4-dioxo-1,4-dihydroquinazolin-3(2H)-yl)but-2-en-1-yl)oxy)benzoic acid [Kirincich 2009]; 4-(((2E)-4-(1-(diphenylmethyl)-6-fluoro-2,4-dioxo-1,4-dihydroquinazolin-3(2H)-yl)but-2-en-1-yl)oxy)benzoic acid [Kirincich 2009]; 4-(((2E)-4-(3-(diphenylmethyl)-2,4-dioxo-3,4-dihydroquinazolin-1(2H)-yl)but-2-en-1-yl)oxy)benzoic acid [Kirincich 2009]; 4-(((2E)-4-(3-(diphenylmethyl)-2,4-dioxo-7-(1H-1,2,4-triazol-1-yl)-3,4-dihydroquinazolin-1(2H)-yl)but-2-en-1-yl)oxy)benzoic acid [Kirincich 2009]; 4-(((2E)-4-(3-(diphenylmethyl)-2,4-dioxo-7-(phenylthio)-3,4-dihydroquinazolin-1(2H)-yl)but-2-en-1-yl)oxy)benzoic acid [Kirincich 2009]; 4-(((2E)-4-(3-(diphenylmethyl)-2,4-dioxo-7-phenoxy-3,4-dihydroquinazolin-1(2H)-yl)but-2-en-1-yl)oxy)benzoic acid [Kirincich 2009]; 4-(((2E)-4-(3-(diphenylmethyl)-2,4-dioxo-7-thiomorpholin-4-yl-3,4-dihydroquinazolin-1(2H)-yl)but-2-en-1-yl)oxy)benzoic acid [Kirincich 2009]; 4-(((2E)-4-(3-(diphenylmethyl)-6-fluoro-2,4-dioxo-3,4-dihydroquinazolin-1(2H)-yl)but-2-en-1-yl)oxy)benzoic acid [Kirincich 2009]; 4-(((2E)-4-(3-(diphenylmethyl)-7-(4-(methoxycarbonyl)piperidin-1-yl)-2,4-dioxo-3,4-dihydroquinazolin-1(2H)-yl)but-2-en-1-yl)oxy)benzoic acid [Kirincich 2009]; 4-(((2E)-4-(3-(diphenylmethyl)-7-(methylsulfonyl)-2,4-dioxo-3,4-dihydroquinazolin-1(2H)-yl)but-2-en-1-yl)oxy)benzoic acid [Kirincich 2009]; 4-(((2E)-4-(3-(diphenylmethyl)-7-(methylthio)-2,4-dioxo-3,4-dihydroquinazolin-1(2H)-yl)but-2-en-1-yl)oxy)benzoic acid [Kirincich 2009]; 4-(((2E)-4-(3-(diphenylmethyl)-7-fluoro-2,4-dioxo-3,4-dihydroquinazolin-1(2H)-yl)but-2-en-1-yl)oxy)benzoic acid [Kirincich 2009]; 4-(((2E)-4-(3-(diphenylmethyl)-7-methoxy-2,4-dioxo-3,4-dihydroquinazolin-1(2H)-yl)but-2-en-1-yl)oxy)benzoic acid [Kirincich 2009]
Inhibitors (-) in synthetic construct: 4-(((2E)-4-(3-(diphenylmethyl)-7-methyl-2,4-dioxo-3,4-dihydroquinazolin-1(2H)-yl)but-2-en-1-yl)oxy)benzoic acid [Kirincich 2009]; 4-(((2E)-4-(3-(diphenylmethyl)-7-morpholin-4-yl-2,4-dioxo-3,4-dihydroquinazolin-1(2H)-yl)but-2-en-1-yl)oxy)benzoic acid [Kirincich 2009]; 4-(((2E)-4-(3-(diphenylmethyl)-7-nitro-2,4-dioxo-3,4-dihydroquinazolin-1(2H)-yl)but-2-en-1-yl)oxy)benzoic acid [Kirincich 2009]; 4-(((2E)-4-(6-chloro-3-(diphenylmethyl)-2,4-dioxo-3,4-dihydroquinazolin-1(2H)-yl)but-2-en-1-yl)oxy)benzoic acid [Kirincich 2009]; 4-(((2E)-4-(7-amino-3-(diphenylmethyl)-2,4-dioxo-3,4-dihydroquinazolin-1(2H)-yl)but-2-en-1-yl)oxy)benzoic acid [Kirincich 2009]; 4-(((2E)-4-(7-chloro-1-(diphenylmethyl)-2,4-dioxo-1,4-dihydroquinazolin-3(2H)-yl)but-2-en-1-yl)oxy)benzoic acid [Kirincich 2009]; 4-(((2E)-4-(7-chloro-3-(diphenylmethyl)-2,4-dioxo-3,4-dihydroquinazolin-1(2H)-yl)but-2-en-1-yl)oxy)benzoic acid [Kirincich 2009]; 4-(((2Z)-4-(1-(diphenylmethyl)-2,4-dioxo-1,4-dihydroquinazolin-3(2H)-yl)but-2-en-1-yl)oxy)benzoic acid [Kirincich 2009]; 4-(((2Z)-4-(3-(diphenylmethyl)-2,4-dioxo-3,4-dihydroquinazolin-1(2H)-yl)but-2-en-1-yl)oxy)benzoic acid [Kirincich 2009]; 4-(((2Z)-4-(3-(diphenylmethyl)-6-fluoro-2,4-dioxo-3,4-dihydroquinazolin-1(2H)-yl)but-2-en-1-yl)oxy)benzoic acid [Kirincich 2009]; 4-(((2Z)-4-(6-bromo-3-(diphenylmethyl)-2,4-dioxo-3,4-dihydroquinazolin-1(2H)-yl)but-2-en-1-yl)oxy)benzoic acid [Kirincich 2009]; 4-(((2Z)-4-(6-chloro-3-(diphenylmethyl)-2,4-dioxo-3,4-dihydroquinazolin-1(2H)-yl)but-2-en-1-yl)oxy)benzoic acid [Kirincich 2009]; 4-(((2Z)-4-(7-chloro-1-(diphenylmethyl)-2,4-dioxo-1,4-dihydroquinazolin-3(2H)-yl)but-2-en-1-yl)oxy)benzoic acid [Kirincich 2009]; 4-(((2Z)-4-(7-chloro-3-(diphenylmethyl)-2,4-dioxo-3,4-dihydroquinazolin-1(2H)-yl)but-2-en-1-yl)oxy)benzoic acid [Kirincich 2009]; 4-(((E)-4-(3-benzhydryl-6-bromo-2,4-dioxo-3,4-dihydro-1(2H)-quinazolinyl)-2-butenyl)oxy)benzoic acid [Kirincich 2009]; 4-((5-(3-(diphenylmethyl)-2,4-dioxo-3,4-dihydroquinazolin-1(2H)-yl)pentyl)oxy)benzoic acid [Kirincich 2009]; 4-((6-(3-(diphenylmethyl)-2,4-dioxo-3,4-dihydroquinazolin-1(2H)-yl)hexyl)oxy)benzoic acid [Kirincich 2009]; 4-((6-chloro-1-(diphenylmethyl)-2,4-dioxo-1,4-dihydroquinazolin-3(2H)-yl)methyl)benzoic acid [Kirincich 2009]; 4-((7-(3-(diphenylmethyl)-2,4-dioxo-3,4-dihydroquinazolin-1(2H)-yl)heptyl)oxy)benzoic acid [Kirincich 2009]; 4-((7-chloro-1-(diphenylmethyl)-2,4-dioxo-1,4-dihydroquinazolin-3(2H)-yl)methyl)benzoic acid [Kirincich 2009]
Inhibitors (-) in synthetic construct: 4-(2-(1-(diphenylmethyl)-2,4-dioxo-1,4-dihydroquinazolin-3(2H)-yl)ethoxy)benzoic acid [Kirincich 2009]; 4-(2-(1-benzyl-2,4-dioxo-1,4-dihydroquinazolin-3(2H)-yl)ethoxy)benzoic acid [Kirincich 2009]; 4-(2-(7-chloro-1-(diphenylmethyl)-2,4-dioxo-1,4-dihydroquinazolin-3(2H)-yl)ethoxy)benzoic acid [Kirincich 2009]; 4-(2-(7-chloro-3-(diphenylmethyl)-2,4-dioxo-3,4-dihydroquinazolin-1(2H)-yl)ethoxy)benzoic acid [Kirincich 2009]; 4-(3-(3-(diphenylmethyl)-2,4-dioxo-3,4-dihydroquinazolin-1(2H)-yl)propoxy)benzoic acid [Kirincich 2009]; 4-(4-((3-(diphenylmethyl)-2,4-dioxo-3,4-dihydroquinazolin-1(2H)-yl)methyl)phenoxy)butanoic acid [Kirincich 2009]; 4-(4-(7-chloro-3-(diphenylmethyl)-2,4-dioxo-3,4-dihydroquinazolin-1(2H)-yl)butoxy)benzoic acid [Kirincich 2009]; AX007 (interacts with key residues that also exhibit changes in deuterium exchange upon inhibitor binding. Is bound mainly through contacts near the active site. Residues 481-495 and 543-553 exhibit an increase in exchange in the presence of the oxoamide, whereas 393-397 does not show any difference in exchange in the presence of the oxoamide in contrast to the inhibitor pyrrophenone) [Burke 2009b]; pyrrophenone (interacts with key residues that also exhibit changes in deuterium exchange upon inhibitor binding. Is bound to the protein through numerous hydrophobic residues located distal from the active site. Residues 393-397, 481-495, and 543-553 exhibit increased rates of exchange in the presence of pyrrophenone) [Burke 2009b]
IC50 in synthetic construct: 0.001 mM for 4-(((2E)-4-(7-chloro-3-(diphenylmethyl)-2,4-dioxo-3,4-dihydroquinazolin-1(2H)-yl)but-2-en-1-yl)oxy)benzoic acid (7-hydroxycoumarinyl-gamma-linoleolate micelle assay) [Kirincich 2009]; 0.001 mM for 4-(((2E)-4-(3-(diphenylmethyl)-7-nitro-2,4-dioxo-3,4-dihydroquinazolin-1(2H)-yl)but-2-en-1-yl)oxy)benzoic acid (7-hydroxycoumarinyl-gamma-linoleolate micelle assay) [Kirincich 2009]; 0.0011 mM for 4-(((2E)-4-(3-(diphenylmethyl)-2,4-dioxo-7-(1H-1,2,4-triazol-1-yl)-3,4-dihydroquinazolin-1(2H)-yl)but-2-en-1-yl)oxy)benzoic acid (7-hydroxycoumarinyl-gamma-linoleolate micelle assay) [Kirincich 2009]; 0.0014 mM for 4-(((2E)-4-(3-(diphenylmethyl)-7-fluoro-2,4-dioxo-3,4-dihydroquinazolin-1(2H)-yl)but-2-en-1-yl)oxy)benzoic acid (7-hydroxycoumarinyl-gamma-linoleolate micelle assay) [Kirincich 2009]; 0.0016 mM for 4-(((2E)-4-(3-(diphenylmethyl)-2,4-dioxo-7-phenoxy-3,4-dihydroquinazolin-1(2H)-yl)but-2-en-1-yl)oxy)benzoic acid (7-hydroxycoumarinyl-gamma-linoleolate micelle assay) [Kirincich 2009]; 0.0018 mM for 4-(((2E)-4-(3-(diphenylmethyl)-7-(4-(methoxycarbonyl)piperidin-1-yl)-2,4-dioxo-3,4-dihydroquinazolin-1(2H)-yl)but-2-en-1-yl)oxy)benzoic acid (7-hydroxycoumarinyl-gamma-linoleolate micelle assay) [Kirincich 2009]; 0.002 mM for 4-(((2E)-4-(1-(diphenylmethyl)-2,4-dioxo-1,4-dihydroquinazolin-3(2H)-yl)but-2-en-1-yl)oxy)benzoic acid (7-hydroxycoumarinyl-gamma-linoleolate micelle assay) [Kirincich 2009]; 0.002 mM for 4-(((2E)-4-(3-(diphenylmethyl)-7-(methylthio)-2,4-dioxo-3,4-dihydroquinazolin-1(2H)-yl)but-2-en-1-yl)oxy)benzoic acid (7-hydroxycoumarinyl-gamma-linoleolate micelle assay) [Kirincich 2009]; 0.0021 mM for 4-(((2E)-4-(3-(diphenylmethyl)-2,4-dioxo-7-(phenylthio)-3,4-dihydroquinazolin-1(2H)-yl)but-2-en-1-yl)oxy)benzoic acid (7-hydroxycoumarinyl-gamma-linoleolate micelle assay) [Kirincich 2009]; 0.0022 mM for 4-(((2E)-4-(3-(diphenylmethyl)-7-morpholin-4-yl-2,4-dioxo-3,4-dihydroquinazolin-1(2H)-yl)but-2-en-1-yl)oxy)benzoic acid (7-hydroxycoumarinyl-gamma-linoleolate micelle assay) [Kirincich 2009]; 0.0024 mM for 4-(((2E)-4-(3-(diphenylmethyl)-2,4-dioxo-7-thiomorpholin-4-yl-3,4-dihydroquinazolin-1(2H)-yl)but-2-en-1-yl)oxy)benzoic acid (7-hydroxycoumarinyl-gamma-linoleolate micelle assay) [Kirincich 2009]; 0.0025 mM for 4-(4-(7-chloro-3-(diphenylmethyl)-2,4-dioxo-3,4-dihydroquinazolin-1(2H)-yl)butoxy)benzoic acid (7-hydroxycoumarinyl-gamma-linoleolate micelle assay) [Kirincich 2009]; 0.0028 mM for 4-(((2E)-4-(3-(diphenylmethyl)-7-methyl-2,4-dioxo-3,4-dihydroquinazolin-1(2H)-yl)but-2-en-1-yl)oxy)benzoic acid (7-hydroxycoumarinyl-gamma-linoleolate micelle assay) [Kirincich 2009]
IC50 in synthetic construct: 0.003 mM for 4-(((2E)-4-(3-(diphenylmethyl)-2,4-dioxo-3,4-dihydroquinazolin-1(2H)-yl)but-2-en-1-yl)oxy)benzoic acid (7-hydroxycoumarinyl-gamma-linoleolate micelle assay) [Kirincich 2009]; 0.003 mM for 4-(((2E)-4-(3-(diphenylmethyl)-7-methoxy-2,4-dioxo-3,4-dihydroquinazolin-1(2H)-yl)but-2-en-1-yl)oxy)benzoic acid (7-hydroxycoumarinyl-gamma-linoleolate micelle assay) [Kirincich 2009]; 0.004 mM for 4-(2-(7-chloro-1-(diphenylmethyl)-2,4-dioxo-1,4-dihydroquinazolin-3(2H)-yl)ethoxy)benzoic acid (7-hydroxycoumarinyl-gamma-linoleolate micelle assay) [Kirincich 2009]; 0.0045 mM for 4-(((2E)-4-(7-chloro-1-(diphenylmethyl)-2,4-dioxo-1,4-dihydroquinazolin-3(2H)-yl)but-2-en-1-yl)oxy)benzoic acid (7-hydroxycoumarinyl-gamma-linoleolate micelle assay) [Kirincich 2009]; 0.0056 mM for 4-(((2E)-4-(1-(diphenylmethyl)-6-fluoro-2,4-dioxo-1,4-dihydroquinazolin-3(2H)-yl)but-2-en-1-yl)oxy)benzoic acid (7-hydroxycoumarinyl-gamma-linoleolate micelle assay) [Kirincich 2009]; 0.006 mM for 4-(((2E)-4-(3-(diphenylmethyl)-6-fluoro-2,4-dioxo-3,4-dihydroquinazolin-1(2H)-yl)but-2-en-1-yl)oxy)benzoic acid (7-hydroxycoumarinyl-gamma-linoleolate micelle assay) [Kirincich 2009]; 0.009 mM for 4-(((E)-4-(3-benzhydryl-6-bromo-2,4-dioxo-3,4-dihydro-1(2H)-quinazolinyl)-2-butenyl)oxy)benzoic acid (7-hydroxycoumarinyl-gamma-linoleolate micelle assay) [Kirincich 2009]; 0.009 mM for 4-(((2E)-4-(7-amino-3-(diphenylmethyl)-2,4-dioxo-3,4-dihydroquinazolin-1(2H)-yl)but-2-en-1-yl)oxy)benzoic acid (7-hydroxycoumarinyl-gamma-linoleolate micelle assay) [Kirincich 2009]; 0.01 mM for 4-(2-(1-(diphenylmethyl)-2,4-dioxo-1,4-dihydroquinazolin-3(2H)-yl)ethoxy)benzoic acid (7-hydroxycoumarinyl-gamma-linoleolate micelle assay) [Kirincich 2009]; 0.01 mM for 4-(2-(7-chloro-3-(diphenylmethyl)-2,4-dioxo-3,4-dihydroquinazolin-1(2H)-yl)ethoxy)benzoic acid (7-hydroxycoumarinyl-gamma-linoleolate micelle assay) [Kirincich 2009]; 0.01 mM for 4-(((2E)-4-(6-chloro-3-(diphenylmethyl)-2,4-dioxo-3,4-dihydroquinazolin-1(2H)-yl)but-2-en-1-yl)oxy)benzoic acid (7-hydroxycoumarinyl-gamma-linoleolate micelle assay) [Kirincich 2009]; 0.012 mM for (4-((6-bromo-1-(diphenylmethyl)-2,4-dioxo-1,4-dihydroquinazolin-3(2H)-yl)methyl)phenyl)acetic acid (7-hydroxycoumarinyl-gamma-linoleolate micelle assay) [Kirincich 2009]; 0.015 mM for 4-(((2E)-4-(3-(diphenylmethyl)-7-(methylsulfonyl)-2,4-dioxo-3,4-dihydroquinazolin-1(2H)-yl)but-2-en-1-yl)oxy)benzoic acid (7-hydroxycoumarinyl-gamma-linoleolate micelle assay) [Kirincich 2009]
IC50 in synthetic construct: 0.025 mM for 4-(((2Z)-4-(1-(diphenylmethyl)-2,4-dioxo-1,4-dihydroquinazolin-3(2H)-yl)but-2-en-1-yl)oxy)benzoic acid (7-hydroxycoumarinyl-gamma-linoleolate micelle assay) [Kirincich 2009]; 0.03 mM for 4-((5-(3-(diphenylmethyl)-2,4-dioxo-3,4-dihydroquinazolin-1(2H)-yl)pentyl)oxy)benzoic acid (7-hydroxycoumarinyl-gamma-linoleolate micelle assay) [Kirincich 2009]; 0.03 mM for 4-(((2Z)-4-(6-bromo-3-(diphenylmethyl)-2,4-dioxo-3,4-dihydroquinazolin-1(2H)-yl)but-2-en-1-yl)oxy)benzoic acid (7-hydroxycoumarinyl-gamma-linoleolate micelle assay) [Kirincich 2009]; 0.03 mM for 4-(((2Z)-4-(7-chloro-3-(diphenylmethyl)-2,4-dioxo-3,4-dihydroquinazolin-1(2H)-yl)but-2-en-1-yl)oxy)benzoic acid (7-hydroxycoumarinyl-gamma-linoleolate micelle assay) [Kirincich 2009]; 0.04 mM for 4-(4-((3-(diphenylmethyl)-2,4-dioxo-3,4-dihydroquinazolin-1(2H)-yl)methyl)phenoxy)butanoic acid (7-hydroxycoumarinyl-gamma-linoleolate micelle assay) [Kirincich 2009]; 0.04 mM for 4-(((2Z)-4-(3-(diphenylmethyl)-6-fluoro-2,4-dioxo-3,4-dihydroquinazolin-1(2H)-yl)but-2-en-1-yl)oxy)benzoic acid (7-hydroxycoumarinyl-gamma-linoleolate micelle assay) [Kirincich 2009]; 0.04 mM for 4-(((2Z)-4-(6-chloro-3-(diphenylmethyl)-2,4-dioxo-3,4-dihydroquinazolin-1(2H)-yl)but-2-en-1-yl)oxy)benzoic acid (7-hydroxycoumarinyl-gamma-linoleolate micelle assay) [Kirincich 2009]; 0.044 mM for 4-(((2Z)-4-(3-(diphenylmethyl)-2,4-dioxo-3,4-dihydroquinazolin-1(2H)-yl)but-2-en-1-yl)oxy)benzoic acid (7-hydroxycoumarinyl-gamma-linoleolate micelle assay) [Kirincich 2009]; 0.047 mM for 4-((6-(3-(diphenylmethyl)-2,4-dioxo-3,4-dihydroquinazolin-1(2H)-yl)hexyl)oxy)benzoic acid (7-hydroxycoumarinyl-gamma-linoleolate micelle assay) [Kirincich 2009]; 0.05 mM for 4-(3-(3-(diphenylmethyl)-2,4-dioxo-3,4-dihydroquinazolin-1(2H)-yl)propoxy)benzoic acid (7-hydroxycoumarinyl-gamma-linoleolate micelle assay) [Kirincich 2009]; 0.06 mM for 4-(((2Z)-4-(7-chloro-1-(diphenylmethyl)-2,4-dioxo-1,4-dihydroquinazolin-3(2H)-yl)but-2-en-1-yl)oxy)benzoic acid (7-hydroxycoumarinyl-gamma-linoleolate micelle assay) [Kirincich 2009]; 0.071 mM for 4-((7-(3-(diphenylmethyl)-2,4-dioxo-3,4-dihydroquinazolin-1(2H)-yl)heptyl)oxy)benzoic acid (7-hydroxycoumarinyl-gamma-linoleolate micelle assay) [Kirincich 2009]; 0.08 mM for 4-((7-chloro-1-(diphenylmethyl)-2,4-dioxo-1,4-dihydroquinazolin-3(2H)-yl)methyl)benzoic acid (7-hydroxycoumarinyl-gamma-linoleolate micelle assay) [Kirincich 2009]; 0.09 mM for 4-((6-chloro-1-(diphenylmethyl)-2,4-dioxo-1,4-dihydroquinazolin-3(2H)-yl)methyl)benzoic acid (7-hydroxycoumarinyl-gamma-linoleolate micelle assay) [Kirincich 2009]
IC50 in synthetic construct: 0.1 mM for 4-(2-(1-benzyl-2,4-dioxo-1,4-dihydroquinazolin-3(2H)-yl)ethoxy)benzoic acid (7-hydroxycoumarinyl-gamma-linoleolate micelle assay) [Kirincich 2009]; 0.1 mM for 3-(((2E)-4-(7-chloro-3-(diphenylmethyl)-2,4-dioxo-3,4-dihydroquinazolin-1(2H)-yl)but-2-en-1-yl)oxy)benzoic acid (7-hydroxycoumarinyl-gamma-linoleolate micelle assay) [Kirincich 2009]; 0.12 mM for 2-((6-bromo-1-(diphenylmethyl)-2,4-dioxo-1,4-dihydroquinazolin-3(2H)-yl)methyl)cyclopropanecarboxylic acid (7-hydroxycoumarinyl-gamma-linoleolate micelle assay) [Kirincich 2009]; 0.14 mM for (2-(4-((3-(diphenylmethyl)-2,4-dioxo-3,4-dihydroquinazolin-1(2H)-yl)methyl)phenyl)-1,3-oxazol-4-yl)acetic acid (7-hydroxycoumarinyl-gamma-linoleolate micelle assay) [Kirincich 2009]; 0.26 mM for (4-((3-(diphenylmethyl)-2,4-dioxo-3,4-dihydroquinazolin-1(2H)-yl)methyl)phenyl)acetic acid (7-hydroxycoumarinyl-gamma-linoleolate micelle assay) [Kirincich 2009]; 0.36 mM for (4-((3-(diphenylmethyl)-2,4-dioxo-3,4-dihydroquinazolin-1(2H)-yl)methyl)phenoxy)acetic acid (7-hydroxycoumarinyl-gamma-linoleolate micelle assay) [Kirincich 2009]
KM in synthetic construct: 3.347 mM for phosphatidylcholine (standard PLA2, in 100 mM Tris-HCl buffer, pH 8.5, at 40°C, 50 mM sodium bis(2-ethylhexyl) sulfosuccinate and 0.05mM phenolsulfonphthalein in isooctane) [Hu 2009]
Storage in synthetic construct: 0°C, 25 mM Tris-HCl buffer, pH 8.0, 100 mM NaCl, 125 mM imidazole, 2 mM dithiothreitol [Burke 2009b]
Cloning in synthetic construct: C-terminal His6-tagged GIVA PLA2 expressed using recombinant baculovirus in a suspension culture of Sf9 insect cells [Burke 2009b]
Purification in synthetic construct: by centrifugation and on nickel-nitrilotriacetic acid column [Burke 2009b]
Application in synthetic construct: drug development (possibilities of enhanced rational drug design against GIVA PLA2 through the powerful combination of experimental and computational work (deuterium exchange mass spectrometry and molecular dynamics simulation)) [Burke 2009b]
Names used in synthetic construct: cPLA2alpha [Kirincich 2009]; cytosolic phospholipase A2alpha [Kirincich 2009]; GIVA PLA2 [Burke 2009b]; group IVA phospholipase A2 [Burke 2009b]; phospholipase A2 [Hu 2009]; PLA2 [Hu 2009]

References:
[Ghomashchi 1991] Ghomashchi, F.; Yu, B.Z.; Mihelich, E.D.; Jain, M.K.; Gelb, M.H. Kinetic characterization of phospholipase A2 modified by manoalogue (1991), Biochemistry, 30, 9559-9569.
[Hoffman 1983] Hoffman, W.J.; Vahey, M.; Hajdu, J. Pancreatic porcine phospholipase A2 catalyzed hydrolysis of phosphatidylcholine in lecithin-bile salt mixed micelles: Kinetic studies in a lecithin-sodium cholate system (1983), Arch. Biochem. Biophys., 221, 361-370.
[Deems 1981] Deems, R.A.; Dennis, E.A. Phospholipase A2 from cobra venom (Naja naja naja) (1981), Methods Enzymol., 71, 703-710.
[Segelke 1998] Segelke, B.W.; Nguyen, D.; Chee, R.; Xuong, N.H.; Dennis, E.A. Structures of two novel crystal forms of Naja naja naja phospholipase A2 lacking Ca2+ reveal trimeric packing (1998), J. Mol. Biol., 279, 223-232.
[Fremont 1993] Fremont, D.H.; Anderson, D.H.; Wilson, I.A.; Dennis, E.A.; Xuong, N.H. Crystal structure of phospholipase A2 from Indian cobra reveals a trimeric association (1993), Proc. Natl. Acad. Sci. USA, 90, 342-346.
[Sundell 2003] Sundell, I.B.; Aziz, K.A.; Zuzel, M.; Theakston, R.D.G. The role of phospholipases A2 in the stimulation of neutrophil motility by cobra venoms (2003), Toxicon, 41, 459-468.
[Caramelo 2004] Caramelo, J.J.; Delfino, J.M. A subnanogram assay for phospholipase activity based on a long-chain radioiodinatable phosphatidylcholine (2004), Anal. Biochem., 333, 289-295.
[Satish 2004] Satish, S.; Tejaswini, J.; Krishnakantha, T.P.; Gowda, T.V. Purification of a Class B1 platelet aggregation inhibitor phospholipase A2 from Indian cobra (Naja Naja) venom (2004), Biochimie, 86, 203-210.
[Machiah 2006] Machiah, D.K.; Gowda, T.V. Purification of a post-synaptic neurotoxic phospholipase A2 from Naja naja venom and its inhibition by a glycoprotein from Withania somnifera (2006), Biochimie, 88, 701-710.
[Shashidharamurthy 2006] Shashidharamurthy, R.; Kemparaju, K. A neurotoxic phospholipase A(2) variant: Isolation and characterization from eastern regional Indian cobra (Naja naja) venom (2006), Toxicon, 47, 727-733.
[Burke 2009a] Burke, J.E.; Dennis, E.A. Phospholipase A2 biochemistry (2009), Cardiovasc. Drugs Ther., 23, 49-59.
[Kamble 2009] Kamble, R.R.; Belgur, S.S.; Aladkatti, R.; Khazi, I.A. Synthesis and evaluation of benzophenone oximes derivatized with sydnone as inhibitors of secretory phospholipase A2 with anti-inflammatory activity (2009), Chem. Pharm. Bull., 57, 16-21.
[Chethankumar 2008] Chethankumar, M.; Srinivas, L. New biological activity against phospholipase A2 by Turmerin, a protein from Curcuma longa L (2008), Biol. Chem., 389, 299-303.
[Kirincich 2009] Kirincich, S.J.; Xiang, J.; Green, N.; Tam, S.; Yang, H.Y.; Shim, J.; Shen, M.W.; Clark, J.D.; McKew, J.C. Benzhydrylquinazolinediones: novel cytosolic phospholipase A2alpha inhibitors with improved physicochemical properties (2009), Bioorg. Med. Chem., 17, 4383-4405.
[Burke 2009b] Burke, J.E.; Babakhani, A.; Gorfe, A.A.; Kokotos, G.; Li, S.; Woods, V.L.; McCammon, J.A.; Dennis, E.A. Location of inhibitors bound to group IVA phospholipase A2 determined by molecular dynamics and deuterium exchange mass spectrometry (2009), J. Am. Chem. Soc., 131, 8083-8091.
[Burke 2009c] Burke, J.; Dennis, E. Phospholipase A2 structure/function, mechanism, and signaling (2009), J. Lipid Res., 50 Suppl, S237-S242.
[Dalm 2010] Dalm, D.; Palm, G.J.; Aleksandrov, A.; Simonson, T.; Hinrichs, W. Nonantibiotic properties of tetracyclines: structural basis for inhibition of secretory phospholipase A2 (2010), J. Mol. Biol., 398, 83-96.
[Hu 2009] Hu, F.; Hu, X.; Ma, C.; Zhao, J.; Xu, J.; Yu, X. Molecular characterization of a novel Clonorchis sinensis secretory phospholipase A(2) and investigation of its potential contribution to hepatic fibrosis (2009), Mol. Biochem. Parasitol., 167, 127-134.